Compound: RX
KEGG compound C01322
Also called: Organic halide

Properties
Formula: XR

Reactions
RX + Glutathione <=> Halide + R-S-Glutathione (R03522, EC 2.5.1.18)

Pathways
Glutathione metabolism (map00480)

Comment
Generic compound in reaction hierarchy

Cross-references
PubChem: 4535
